STAR (steroidogenic acute regulatory protein)
Signalling relations curated in SPIKE. Organism: Homo sapiens.

- Upstream: CRTC2 activates (+) STAR by transcription regulation [Fang 2011, PMID 21826657]
- Upstream: CREBBP activates (+) STAR by transcription regulation [Fang 2011, PMID 21826657]
- Upstream: FOXL2 regulates (effect not stated) STAR by transcription regulation [Pisarska 2004, PMID 15059956]
- Interacts with: FEZ1 (IP) [PMID 16169070]; CCHCR1 (IP) [PMID 16713569]